Curated chemical-gene interactions, Comparative Toxicogenomics Database
Organism: Mus musculus

Effects on cell and tissue processes:
- the compound results in increased positive regulation of reactive oxygen species biosynthetic process, in Macrophages, Cell Line, Tumor (PMID 25590513)

Compound: 1-hydroxyphenazine (MeSH C050093)
